Biosynthetic pathway of lycopene in the recombinant E
Effects of lipopolysaccharide structure on lycopene production in Escherichia coli. Mao Cui, et al. Enzyme Microb Technol. 2019 May;124:9-16. PMC7112376, Fig. 1

The biosynthetic pathway of lycopene in the recombinant E. coli. The last three reactions do not exist in E. coli but was introduced into E. coli in this study. Dxs, 1-deoxy-d-xylulose-5-phosphate synthase; Dxr, 1-deoxy-d-xylulose 5-phosphate reductoisomerase; IspD, 4-diphosphocytidyl-2C-methyl-d-erythritol synthase; IspE, 4-(cytidine 5′-diphospho)-2-C-methyl-d-erythritol kinase ; IspG, 1-hydroxy-2-methyl-2-(E)-butenyl 4-diphosphate synthase; IspH, 1-hydroxy-2-methyl-2-(E)-butenyl 4-diphosphate reductase; IDI, isopentenyl-diphosphate Δ-isomerase; IspA, geranyl diphosphate farnesyl diphosphate synthase; CrtE, geranylgeranyl pyrophosphate synthase subunit; CrtB, phytoene synthase ; CrtI, phytoene dehydrogenase ; G3P, 3-phospho-d-glycerate; DXP, 1-deoxy-d-xylulose 5-phosphate; MEP, 2-C-methyl-d-erythritol 4-phosphate; CDP-ME, 4-(cytidine 5′-diphospho)-2-C-methyl-d-erythritol; MEC, 2-phospho-4-(cytidine 5′-diphospho)-2-C-methyl-d-erythritol; HMBPP, 4-hydroxy-3-methylbut-2-enyl diphosphate; DMAPP, dimethylallyl diphosphate; IPP, isopentenyl diphosphate; GPP, geranyl diphosphate; FPP, (2E,6E)-farnesyl diphosphate; GGPP, geranylgeranyl diphosphate.

Automatic matches of the figure's words to Homo sapiens gene names (unchecked): SLC25A1
